Organism: Mus musculus
Source: CORUM
Purification: x-ray crystallography; electron microscopy
Reference: PMID 12949490

Subunits (1):
- Vcp (valosin containing protein): Transitional endoplasmic reticulum ATPase

Complex: Vcp homohexamer complex
Synonyms: p97/Vcp homohexamer complex
Functions: proteasome-mediated ubiquitin-dependent protein catabolic process; ubiquitin-dependent protein catabolic process; retrograde transport, vesicle recycling within Golgi; vesicle fusion; endoplasmic reticulum unfolded protein response
